Text mining of the figure suggests these Homo sapiens genes: EGFR, CTNNB1, SMAD4, KRAS, BRAF, CDK6, CDK4, CCND1, MYC, BCL2, BRCA2, RAD51, MDM2, MTOR

Caption: MicroRNA and their involvement in oncologenic signaling cascades in pancreatic cancer. EGFR pathway. Activation of the EGF receptor results in autophosphorylation of key tyrosine residues which subsequent activation of downstream signalling cascades including the RAS/extracellular signal regulated kinase (ERK) pathway, the phosphatidylinositol 3-kinase (PI3) pathway and the Janus kinase/Signal transducer and activator of transcription (JAK/STAT) pathway. All of them result in cell survival promotion. Notch pathway. A ligand on one cell induces a series of proteolytic cleavage events in a Notch receptor on a contacting cell. These cleavage events release the Notch intracellular domain (NICD), which translocates to the nucleus to activate the transcription of Notch target genes together with CSL (CBF1/Suppressor of Hairless/LAG-1). The notch signaling pathway is important for cell-cell communication, which involves gene regulation mechanisms that control multiple cell differentiation processes. Hedgehog pathway. Hedgehog is a secreted ligand that binds to its receptor, Patched (PTCA1). When PTCA1 is activated, it leads to inhibition of the Smoothened (Smo) receptor. Smo is then able to inhibit the phosphorylation and cleavage of Gli, which prevents the formation of repressive Gli (GliR) and promotes the formation of activated Gli (GliA). GliA then translocates into the nucleus and initiates transcription of target genes, which play a role in stem cell regulation. TGF-β pathway. TGF receptors are activated after binding with their ligand, which leads to further phosphorylation of receptor-regulated SMADs (mainly SMAD2 and SMAD3). Phosphorylated SMAD2/3 form heteromeric complexes with SMAD4, which accumulate in the nucleus and activate transcription of different genes, including those responsible for cell cycle arrest. Wnt pathway. In the absence of signal, action of the destruction complex (CKIα, GSK3β, APC, and Axin) creates a hyperphosphorylated β-catenin, which is a target for ubiqitination and degradation by the proteosome. Binding of Wnt ligand to a Frizzled/LRP-5/6 receptor complex leads to stabilization of hypophosphorylated β-catenin, which interacts with TCF/LEF proteins in the nucleus to activate transcription.
Paper: Molecular Mechanisms Underlying the Role of MicroRNAs in the Chemoresistance of Pancreatic Cancer. Ingrid Garajová, et al. Biomed Res Int. 2014;2014:678401. PMC4163377, Figure 1
Pathway figure: MicroRNA and their involvement in oncologenic signaling cascades in pancreatic cancer
